GCNT2 (Homo sapiens): relations recorded in KEGG
These relations were computed from reaction records, so a cited paper may support only one of the underlying steps.

GCNT2 catalyses a step that follows the step catalysed by EXTL3; GCNT3; GCNT4; LFNG; MGAT5B; OGT; POMGNT1.
GCNT2 catalyses a step that precedes the step catalysed by AK3; B3GLCT; ENTPD3; ENTPD5; EXTL3; GBGT1; GCNT3; GCNT4; GXYLT1; LFNG; MGAT5B; OGT; PLOD3; PNPT1; POGLUT1; POMGNT1.